Organism: Homo sapiens

Components:
1. the complex Casein kinase II complex, CSNK2A2 variant (CPX-2428)
2. RING1 (E3 ubiquitin-protein ligase RING1, UniProt Q06587)
3. PCGF5 (Polycomb group RING finger protein 5, UniProt Q86SE9)
4. RYBP (RING1 and YY1-binding protein, UniProt Q8N488)
5. AUTS2 (Autism susceptibility gene 2 protein, UniProt Q8WXX7)

All protein subunits: AUTS2, CSNK2A2, CSNK2B, PCGF5, RING1, RYBP
EC: 2.7.11.1
Rhea reactions: RHEA:17989, RHEA:46608
Evidence: biological system reconstruction evidence based on inference from background scientific knowledge used in manual assertion (ECO:0005547)
References: PMID 22325352, PMID 33202645, PMID 35431798, PMID 25519132

Complex: Non-canonical polycomb repressive complex 1.5, RING1-RYBP-CKIIA2 variant
Complex Portal accession: CPX-7581
Also called: ncPRC1.5 complex; Non-canonical PRC1 complex

Acts as a transcriptional activator. Lacks ubiquitin ligase activity potentially due to phosphorylation by casein kinase 2. The neuronal transcription factor AUTS2, recruits the EP300 transcriptional co-activator to promote gene activation.

Properties: The RING1 and PCGF component associate through extensive contacts between partially hydrophilic surfaces of their RING fingers, forming a heterodimeric RING ubiquitin ligase.

Gene Ontology: chromatin (GO:0000785); heterochromatin formation (GO:0031507); PRC1 complex (GO:0035102); positive regulation of DNA-templated transcription (GO:0045893)